AT1G02660, alpha/beta-Hydrolases superfamily protein (Arabidopsis thaliana)

Lipid-related gene in the LIPID MAPS Proteome Database (LMP009837). Gene ID 839544. UniProt F4HXL0.

Synonyms: T14P4.6; T14P4_6
GO function: hydrolase activity (IEA)
GO process: lipid metabolic process (IEA)
Domains: Alpha/Beta hydrolase fold; Fungal lipase-like domain